Organism: Homo sapiens
Source: UbiBrowser, known E3 ligase substrates

Substrates (1):
- SNUPN (snurportin 1): PMID 24326307

E3 family: Other
E3 ubiquitin ligase: MEX3B (mex-3 RNA binding family member B)
